A compound

## Properties
Formula: C15H12Cl4O2
Exact mass: 363.9591
Mol weight: 366.06

Name of this compound: Tetrachlorobisphenol A
KEGG compound C14528
Also called: 3,3',5,5'-Tetrachlorobisphenol A; Tetrachlorodian; 2,2-Bis(4-hydroxy-3,5-dichlorophenyl)propane

## Cross-references
CAS: 79-95-8
PubChem: 17395528
ChEBI: 35004
PDB-CCD: XDH[PDBj]
J-GLOBAL: J53.760H
